Complex: SARS-CoV-2 Cap(0)-replication and transcription complex
Organism: Severe acute respiratory syndrome coronavirus 2
Complex Portal accession: CPX-7041
Also called: cap(0)-RTC; RTC; replication-transcription complex; mCap(0)-RTC
Assembly: Heterohexamer

Cap(0)-Replication and transcription complex (RTC) of the SARS-CoV-2 coronavirus. The nsp12 nucleotidyltransferase (NiRAN) domain of the RTC (CPX-6442) possesses guanylyltransferase activity which catalyzes the formation of the cap core structure (GpppA) on the nascent mRNA. nsp9 and nsp12 NiRAN domain recruit the nsp14 ExoN domain of the exoribonuclease proof-reading complex, nsp14-nsp10 (CPX-5692), into the Cap(0)-RTC, forming the N7-CCC (co-transcriptional capping complex) to yield cap(0) (7MeGpppA) at the 5' end of pre-mRNA. RNA polymerase has been known to possess a “backtrack” feature, in which the productive elongation and translocation complexes are in the same conformation to facilitate reversible backward motion during RNA synthesis. The SARS-CoV-2 Cap(0)-RTC structure suggests it has the same function here.

Properties: Two Cap(0)-RTC protomers are oriented by a 2-fold axis to form a dimer.

Gene Ontology: mRNA cap methyltransferase complex (GO:0031533); mRNA cap binding (GO:0098808); 7-methylguanosine mRNA capping (GO:0006370); 3'-5'-exoribonuclease activity (GO:0000175); RNA-directed 5'-3' RNA polymerase activity (GO:0003968); double-stranded RNA binding (GO:0003725); viral RNA genome replication (GO:0039694); viral RNA-directed RNA polymerase complex (GO:0031381); guanylyltransferase activity (GO:0070568); RNA helicase activity (GO:0003724)

Components:
- the complex SARS-CoV-2 3'-5' exoribonuclease proof-reading complex (CPX-5692), 1 copy
- the complex SARS-CoV-2 replication and transcription complex (CPX-6442), 1 copy
- rep processed chain (Replicase polyprotein 1ab, UniProt P0DTD1-PRO_0000449627), 1 copy

All protein subunits: rep
Disease: Severe acute respiratory syndrome (SARS) [EFO:0000694]: A viral respiratory infection caused by the SARS coronavirus. It is transmitted through close person-to-person contact. It is manifested with high fever, headache, dry cough and myalgias. It may progress to pneumonia and cause death.
EC: 2.7.7.48, 2.7.7.50, 3.6.4.13, 3.1.13
Rhea reactions: RHEA:13065, RHEA:21248, RHEA:54592, RHEA:60836, RHEA:60844
PDB structures: 6xez, 7cxm, 7cxn, 7krn, 7kro, 7diy, 7mc5, 7mc6, 7n0b, 7n0c, 7n0d
EMDB maps: EMD-31146, EMD-22160, EMD-23007, EMD-23008, EMD-30492, EMD-30493
Evidence: physical interaction evidence used in manual assertion (ECO:0000353); wwpdb:7eiz
References: PMID 31440227, PMID 32015508, PMID 33821277, PMID 32277040, PMID 16228002, PMID 19875418, PMID 31138817, PMID 31987001, PMID 18255185, PMID 33232691, PMID 32783916, PMID 33208736, PMID 34143953